pimaricinolide synthase PimS4
KEGG ortholog K19206
Symbol: pimS4

Pathways:
Type I polyketide structures (map01052)
